MNXR153851: 2 acyl acyl carrier protein glycerophospho glycerol acyltransferase n C160

Reaction: 1,2-dihexadecanoyl-sn-glycero-3-phosphoethanolamine + acyl carrier protein = 2-hexadecanoyl-sn-glycero-3-phosphoethanolamine + palmitoyl-[acyl-carrier protein]
Not balanced or not checked.
Compounds:
- 1,2-dihexadecanoyl-sn-glycero-3-phosphoethanolamine (MNXM32178; chebi:73005), C37H74NO8P, charge 0, SMILES CCCCCCCCCCCCCCCC(=O)OC[C@H](COP(=O)([O-])OCC[NH3+])OC(=O)CCCCCCCCCCCCCCC
- acyl carrier protein (named as in the source reaction)
- 2-hexadecanoyl-sn-glycero-3-phosphoethanolamine (MNXM34810; chebi:131743), C21H44NO7P, charge 0, SMILES CCCCCCCCCCCCCCCC(=O)O[C@H](CO)COP(=O)(O)OCCN
- palmitoyl-[acyl-carrier protein] (MNXM728536; chebi:5697), C16H31OS*, charge 0, SMILES [*]SC(=O)CCCCCCCCCCCCCCC

The same reaction in each source database:
- BiGG 2AACLPPEAT160 (2 acyl acyl carrier protein glycerophospho glycerol acyltransferase n C160): Acyl carrier protein + Phosphatidylethanolamine (dihexadecanoyl, n-C16:0) = 2-Acyl-sn-glycero-3-phosphoethanolamine (n-C16:0) + Palmitoyl-ACP (n-C16:0ACP)
